Organism: Rattus norvegicus
Source: CORUM 5.0

Subunits:
- Itgav
- Itgb3
- Tgm2

Complex: Itgav-Itgb3-Tgm2 complex